RAL-GEFs (Ras-like guanine nucleotide exchange factors with RA domain)
Signalling relations curated in SPIKE. Organism: Homo sapiens.
RA domain = Ras association domain

- Family with members: RALGDS, RGL3, RGL1, RGL2
- Member of: GEFs (family)
- Upstream: GTP-Ras activates (+) RAL-GEFs by physical interaction [Neel 2011, PMID 21779498]
- Upstream: Ras GTPases activates (+) RAL-GEFs by physical interaction [Neel 2011, PMID 21779498]
- Downstream: RAL-GEFs activates (+) RALA [Neel 2011, PMID 21779498]
- Downstream: RAL-GEFs activates (+) RALB [Neel 2011, PMID 21779498] [Ferro 2010, PMID 20478380]